Pathway figure: Glycemia-associated epigenetic mechanisms involved in NF-kB proinflammatory activity
Paper: Epigenetic mechanisms of endothelial dysfunction in type 2 diabetes. Francesco Prattichizzo, et al. Clin Epigenetics. 2015;7(1):56. PMC4443613, F1
Text mining of the figure suggests these Homo sapiens genes: REL, RELA, NFKB1, AGER, NFKB2, VCAM1, CCL2, TLR4, IL6, RELB

Caption: Glycemia-associated epigenetic mechanisms involved in NF-kB proinflammatory activity. Panels a–b. Cells exposed to high glucose exhibit upregulated expression of the NF-kB subunit of p65 gene, monomethylation of histone 3 at lysine 4 (H3K4), and demethylation of H3K9 in the p65 promoter region. Moreover, hyperglycemia induces NF-kB transcription factor activation through stimulation of upstream pathways, increasing the synthesis of inflammatory mediators (IL-6, VCAM-1, MCP-1) and the expression of anti-inflammatory microRNAs, e.g., miR-146a. Under persistent hyperglycemic conditions miR-146a cannot restrain the effect of upstream proinflammatory stimuli on NF-kB activation. Panel c shows that anti-diabetic agents can reduce proinflammatory stimuli on the NF-Kb pathway, restraining p65 activation and miR-146a expression but does not alter H3K4 monomethylation and H3K9 demethylation in the p65 promoter region. The phenomenon may explain why the cardiovascular complications of diabetes progress even in presence of optimal glycemic control. AGE, advanced glycation end-products; DAMP, damage-associated molecular patterns; IL-6, interleukin-6; MCP-1, monocyte chemoattractant protein-1; RAGE, receptor for advanced glycation end-products; VCAM-1, vascular cell adhesion molecule-1; TLR-4, toll-like receptor 4
